Relations of Homo sapiens ATP6V0A1 in HumanCyc, through Pathway Commons
The pairs below are inferred automatically from reactions and complexes. Any citations are for those, not for the pair itself.

ATP6V0A1 catalyses a step that follows the step catalysed by AK1 [PMID 40615, 9572882, 9916796, 10888887, 11912132, 17662945 and 3 more]; AK2 [PMID 9572882, 9916796, 10888887, 18157129, 18632794, 19113919]; AK3 [PMID 9572882, 9916796, 10888887, 18157129, 18632794, 19113919]; AK4 [PMID 9572882, 9916796, 10888887, 18157129, 18632794, 19113919]; AK5 [PMID 9572882, 9916796, 10215863, 10888887, 18157129, 18632794 and 1 more]; AK7 [PMID 9572882, 9916796, 10888887, 18157129, 18632794, 19113919]; AK8 [PMID 9572882, 9916796, 10888887, 18157129, 18632794, 19113919]; DNM1 [PMID 9572882, 9916796, 10888887, 18157129, 18632794, 19113919]; DNM1L [PMID 9572882, 9916796, 10888887, 18157129, 18632794, 19113919]; DNM2 [PMID 9572882, 9916796, 10888887, 18157129, 18632794, 19113919]; DNM3 [PMID 9572882, 9916796, 10888887, 18157129, 18632794, 19113919]; GUK1 [PMID 177353, 211390, 6248551, 8663313, 9572882, 9916796 and 5 more]; LHPP [PMID 9572882, 9916796, 10888887, 18157129, 18632794, 19113919]; LSG1 [PMID 9572882, 9916796, 10888887, 18157129, 18632794, 19113919]; MTG1 [PMID 9572882, 9916796, 10888887, 18157129, 18632794, 19113919]; NADK [PMID 9572882, 9916796, 10888887, 11594753, 18157129, 18632794 and 1 more]; NAXD [PMID 9572882, 9916796, 10888887, 18157129, 18632794, 19113919 and 1 more]; NME1 [PMID 9572882, 9916796, 9924799, 10224039, 10888887, 12628346 and 3 more]; NME2 [PMID 9572882, 9916796, 9924799, 10224039, 10888887, 12628346 and 3 more]; NME2P1 [PMID 9572882, 9916796, 10888887, 18157129, 18632794, 19113919]; NME3 [PMID 9572882, 9916796, 10224039, 10888887, 12628346, 18157129 and 2 more]; NME4 [PMID 9098850, 9572882, 9916796, 10224039, 10888887, 12628346 and 3 more]; NME5 [PMID 9572882, 9916796, 10224039, 10888887, 12628346, 18157129 and 2 more]; NME6 [PMID 9572882, 9916796, 10224039, 10888887, 12628346, 18157129 and 2 more]; NME7 [PMID 9572882, 9916796, 10224039, 10888887, 12628346, 18157129 and 2 more].
ATP6V0A1 catalyses a step that follows the step catalysed by NOCT [PMID 9572882, 9916796, 10888887, 18157129, 18632794, 19113919 and 1 more]; NTPCR [PMID 9572882, 9916796, 10888887, 17291528, 18157129, 18632794 and 1 more]; PPA1 [PMID 9572882, 9916796, 10888887, 18157129, 18632794, 19113919]; PPA2 [PMID 9572882, 9916796, 10888887, 18157129, 18632794, 19113919]; PRUNE1 [PMID 9572882, 9916796, 10888887, 18157129, 18632794, 19113919].
ATP6V0A1 catalyses a step that precedes the step catalysed by ADCY1 [PMID 9572882, 9916796, 10888887, 18157129, 18632794, 19113919]; ADCY10 [PMID 9572882, 9916796, 10888887, 18157129, 18632794, 19113919]; ADCY2 [PMID 9572882, 9916796, 10888887, 18157129, 18632794, 19113919]; ADCY3 [PMID 9572882, 9916796, 10888887, 18157129, 18632794, 19113919]; ADCY4 [PMID 9572882, 9916796, 10888887, 18157129, 18632794, 19113919]; ADCY5 [PMID 9572882, 9916796, 10888887, 18157129, 18632794, 19113919]; ADCY6 [PMID 9572882, 9916796, 10888887, 18157129, 18632794, 19113919]; ADCY7 [PMID 9572882, 9916796, 10888887, 18157129, 18632794, 19113919]; ADCY8 [PMID 9572882, 9916796, 10888887, 18157129, 18632794, 19113919]; ADCY9 [PMID 9572882, 9916796, 10888887, 18157129, 18632794, 19113919]; CGAS [PMID 9572882, 9916796, 10888887, 18157129, 18632794, 19113919 and 1 more]; ENTPD1 [PMID 8529670, 8955160, 9572882, 9916796, 10888887, 18157129 and 2 more]; ENTPD3 [PMID 9572882, 9916796, 10888887, 18157129, 18632794, 19113919]; ENTPD8 [PMID 9572882, 9916796, 10888887, 18157129, 18632794, 19113919]; NADK [PMID 9572882, 9916796, 10888887, 11594753, 18157129, 18632794 and 1 more]; NME1 [PMID 9572882, 9916796, 9924799, 10224039, 10888887, 12628346 and 3 more]; NME2 [PMID 9572882, 9916796, 9924799, 10224039, 10888887, 12628346 and 3 more]; NME2P1 [PMID 9572882, 9916796, 10888887, 18157129, 18632794, 19113919]; NME3 [PMID 9572882, 9916796, 10224039, 10888887, 12628346, 18157129 and 2 more]; NME4 [PMID 9098850, 9572882, 9916796, 10224039, 10888887, 12628346 and 3 more]; NME5 [PMID 9572882, 9916796, 10224039, 10888887, 12628346, 18157129 and 2 more]; NME6 [PMID 9572882, 9916796, 10224039, 10888887, 12628346, 18157129 and 2 more]; NME7 [PMID 9572882, 9916796, 10224039, 10888887, 12628346, 18157129 and 2 more]; OAS1 [PMID 3753689, 9572882, 9916796, 10888887, 18157129, 18632794 and 1 more]; OAS2 [PMID 3350819, 9572882, 9916796, 10888887, 18157129, 18632794 and 1 more].
ATP6V0A1 catalyses a step that precedes the step catalysed by OAS3 [PMID 3350819, 9572882, 9880533, 9916796, 10888887, 18157129 and 2 more].